Reaction: O-Phosphoprotamine (MNXM12504) + ADP (MNXM40333) = Protamine (MNXM12769) + ATP (MNXM3)
Not balanced or not checked.
Compounds:
- O-Phosphoprotamine (MNXM12504; keggC:C02729)
- ADP (MNXM40333; chebi:456216), C10H12N5O10P2, charge -3, SMILES NC1=NC=NC2=C1N=CN2[C@@H]1O[C@H](COP(=O)([O-])OP(=O)([O-])[O-])[C@@H](O)[C@H]1O
- Protamine (MNXM12769; keggC:C01609)
- ATP (MNXM3; chebi:30616), C10H12N5O13P3, charge -4, SMILES NC1=NC=NC2=C1N=CN2[C@@H]1O[C@H](COP(=O)([O-])OP(=O)([O-])OP(=O)([O-])[O-])[C@@H](O)[C@H]1O

The same reaction in each source database:
- KEGG: ATP + Protamine <=> ADP + O-Phosphoprotamine
- ModelSEED: ATP + Protamine = ADP + O-Phosphoprotamine

Names: ATP:protamine O-phosphotransferase; R03632; non-specific serine/threonine protein kinase
EC numbers: 2.7.11.1 (non-specific serine/threonine protein kinase)
Source identifiers: KEGG R03632, ModelSEED rxn06428
MetaNetX MNXR108312
